Curated chemical-gene interactions, Comparative Toxicogenomics Database
Organism: Homo sapiens

The compound results in increased activity of protein:
- CLCN2 (PMID 15213059)

Interactions in context:
- the compound promotes the reaction [CLCN2 protein affects the transport of Chlorides] (PMID 15213059)

Compound: Lubiprostone (MeSH D000068238)
